ptch2 (ZFIN:ZDB-GENE-980526-44)
GO-CAM causal activity model. Organism: Danio rerio.

Annotated activities:
- ptch2 acts causally upstream of or within camera-type eye development [PMID 18479681]
- ptch2 acts causally upstream of or within negative regulation of smoothened signaling pathway [PMID 19305393, PMID 23150614]
- ptch2 acts causally upstream of or within osteoblast differentiation [PMID 19906866]
- ptch2 acts causally upstream of or within cardioblast differentiation [PMID 18842815]
- ptch2 acts causally upstream of or within proximal/distal pattern formation [PMID 18479681]
- ptch2 acts causally upstream of or within retinal ganglion cell axon guidance [PMID 9007260]
- ptch2 acts causally upstream of or within negative regulation of muscle organ development [PMID 16765934]